Pathway figure: Production of biofuels from C1 ‐gases with Clostridium and related bacteria—Recent advances
Paper: Production of biofuels from C1 ‐gases with Clostridium and related bacteria—Recent advances. Carla Fernández‐Blanco, et al. Microb Biotechnol. 2023 Apr;16(4):726-741. PMC10034633, F2

Caption: Hexanol–Butanol–Ethanol (HBE) pathway from C1‐gases. (a) Wood‐Ljungdahl pathway (WLP) to produce volatile fatty acids and alcohols by acetogenic bacteria; (b) Reverse β‐oxidation cycle used by chain elongation organisms; AAD, alcohol/aldehyde dehydrogenase; ADH, alcohol dehydrogenase; AK, acetate kinase; AOR, aldehyde: ferredoxin oxidoreductase; BUK, butyrate kinase; CODH/ACS, CO dehydrogenase/acetyl‐CoA synthase; CTR, crotonase; Fd, oxidized ferredoxin; Fd−2, reduced ferredoxin; HBD, 3‐hydroxybutyryl‐CoA dehydrogenase; PTA, phosphotransacetylase; PTB, phosphotransbutyrylase; TLH, thiolase.
